Ligand: SLC6A5+SHMT2
Organism: Homo sapiens

Receptors in cell-cell communication lists:
1. GLRA1+GLRB: listed by CellChatDB v2; Glycine signalling; non-protein signaling; PMID 9131721
2. GLRA2 (Glycine receptor subunit alpha-2): listed by CellChatDB v2; Glycine signalling; non-protein signaling; PMID 9131721